JUP: innate immunity interactions
Curated in InnateDB. Organism: Homo sapiens.

CDH1 physically associates with JUP (physical association; CDH1 DNA). anti bait coimmunoprecipitation, epithelial cell, bronchial epithelial cell line, PMID 16546130
EEB physically associates with JUP (physical association). anti bait coimmunoprecipitation, epithelial cell, prostate gland, PMID 24457600